Fumarate reductase (FRD1, YEL047C, UniProt P32614); also called FAD-dependent oxidoreductase FRDS, NADH, NADH-dependent fumarate reductase

Organism: Saccharomyces cerevisiae S288C
EC: 1.3.1.6
Location: Mitochondrion. Cytoplasm
General function: Involved in electron carrier activity
Specific function: Could be a fumarate reductase

Reactions:
Succinic acid + Coenzyme Q10 + FAD <=> Fumaric acid + QH2 + FADH2
Fumaric acid + FADH2 => FAD + Succinic acid
Fumaric acid + FMNH2 <=> Flavin Mononucleotide + Succinic acid

Pathways:
Citric Acid Cycle 1434561204 (PW000970); TCA Cycle (PW002377)

Metabolites:
Flavin Mononucleotide; Fumaric acid; NAD; NADH; FAD; Succinic acid; NAD(+); FADH2; FMNH2; Coenzyme Q10

Gene Ontology:
Function: catalytic activity; oxidoreductase activity; electron carrier activity; oxidoreductase activity, acting on the CH-CH group of donors; succinate dehydrogenase activity
Process: metabolic process; oxidation reduction

References:
PMID 8946166, PMID 9169868, PMID 14562106, PMID 14576278, PMID 17330950